EC 1.5.99.5: methylglutamate dehydrogenase (BRENDA)
Synonyms: N-methyl-L-glutamate:oxidoreductase, N-methylglutamate dehydrogenase, NMG dehydrogenase, NMGDH
BRENDA pathways: methane metabolism
KEGG pathways: Methane metabolism; Microbial metabolism in diverse environments
MetaCyc pathways: methylamine degradation II

Protein:
- Pseudomonas sp., Pseudomonas sp. MA / M.A. / ATCC 23819, Aminobacter aminovorans, Aminobacter aminovorans AM1, Aminobacter aminovorans N.C.I.B. 9039, Hyphomicrobium vulgare, Hyphomicrobium vulgare 3, Hyphomicrobium vulgare ZV, Pseudomonas methylica, Methylocella silvestris, Methylocella silvestris BL2 [Hersh 1971, Hersh 1972, Bamforth 1975, Bamforth 1977a, Bamforth 1977b, Bamforth 1978, Boulton 1980, Chen 2010]
- DSM 760 wild-type; Methylobacterium organophilum [Biville 1988]
- genes mgdA, mgdB, and mgdC, encoding subunits A, B, and large subunit c; Methyloversatilis universalis, Methyloversatilis universalis FAM5 [Latypova 2010]
- pink facultative methylotroph; bacterium AT2 [Boulton 1980]
- strain ATCC 33146 (NCMB 2163); Methylophaga thalassica [Janvier 1985]
- strain ATCC 35842 (NCMB 2244); Methylophaga marina [Janvier 1985]

Natural substrates and products:
- N-methyl-L-glutamate + acceptor + H2O -> L-glutamate + formaldehyde + reduced acceptor; Pseudomonas sp., Pseudomonas sp. MA / M.A. / ATCC 23819, Aminobacter aminovorans, Pseudomonas methylica, Hyphomicrobium vulgare, bacterium AT2, Hyphomicrobium vulgare ZV, Hyphomicrobium vulgare 3, Methylophaga marina, Methylophaga thalassica, Methylobacterium organophilum, Methyloversatilis universalis, Methyloversatilis universalis FAM5, Methylocella silvestris, Methylocella silvestris BL2 [Hersh 1971, Hersh 1972, Bamforth 1975, Bamforth 1977a, Bamforth 1977b, Bamforth 1978, Boulton 1980, Janvier 1985, Biville 1988, Latypova 2010, Chen 2010]

Substrates and products:
- L-glutamate is no substrate, mono-, di- or tri-methylamine, trimethylamine N-oxide or tetramethylammonium chloride are not oxidized, no N-methylglutamate-dependent reduction of ferricyanide, NAD+ or NADP+; Aminobacter aminovorans, Aminobacter aminovorans AM1 [Bamforth 1975]
- L-glutamate, methylamine, formaldehyde and gamma-glutaryl-N-methylamide are no substrates; Pseudomonas sp., Pseudomonas sp. MA / M.A. / ATCC 23819 [Hersh 1971]
- N,N-dimethylglutamate is no substrate; Pseudomonas sp., Pseudomonas sp. MA / M.A. / ATCC 23819 [Hersh 1972]
- not active with NAD+, ferricyanide cytochrome c or horse heart cytochrome c, no activity detected with N-methyl-D-alanine; bacterium AT2 [Boulton 1980]
- N-methyl D-alanine + 2,6-dichlorophenolindophenol + H2O -> D-alanine + formaldehyde + reduced 2,6-dichlorophenolindophenol; Aminobacter aminovorans [Bamforth 1977a]
- N-methyl DL-alanine + 2,6-dichlorophenolindophenol + H2O -> DL-alanine + formaldehyde + reduced 2,6-dichlorophenolindophenol; Aminobacter aminovorans, bacterium AT2 [Bamforth 1975, Bamforth 1977a, Boulton 1980]
- N-methyl DL-aspartate + 2,6-dichlorophenolindophenol + H2O -> DL-aspartate + formaldehyde + reduced 2,6-dichlorophenolindophenol; Aminobacter aminovorans, Aminobacter aminovorans AM1, Aminobacter aminovorans N.C.I.B. 9039, bacterium AT2 [Bamforth 1975, Bamforth 1977a, Boulton 1980]
- N-methyl DL-valine + 2,6-dichlorophenolindophenol + H2O -> DL-valine + formaldehyde + reduced 2,6-dichlorophenolindophenol; Pseudomonas sp. [Hersh 1972]
- N-methyl L-alanine + 2,6-dichlorophenolindophenol + H2O -> L-alanine + formaldehyde + reduced 2,6-dichlorophenolindophenol; Pseudomonas sp., Aminobacter aminovorans, Aminobacter aminovorans AM1, Aminobacter aminovorans N.C.I.B. 9039, bacterium AT2, Pseudomonas sp. MA / M.A. / ATCC 23819 [Hersh 1972, Bamforth 1977a, Boulton 1980]
- N-methyl L-aspartate + 2,6-dichlorophenolindophenol + H2O -> L-aspartate + formaldehyde + reduced 2,6-dichlorophenolindophenol; Pseudomonas sp., Aminobacter aminovorans, Aminobacter aminovorans AM1, Aminobacter aminovorans N.C.I.B. 9039 [Hersh 1972, Bamforth 1977a]
- N-methyl L-isoleucine + 2,6-dichlorophenolindophenol + H2O -> L-isoleucine + formaldehyde + reduced 2,6-dichlorophenolindophenol; Pseudomonas sp. [Hersh 1972]
- N-methyl L-phenylalanine + 2,6-dichlorophenolindophenol + H2O -> L-phenylalanine + formaldehyde + reduced 2,6-dichlorophenolindophenol; Pseudomonas sp. [Hersh 1972]
- N-methyl L-serine + 2,6-dichlorophenolindophenol + H2O -> L-serine + formaldehyde + reduced 2,6-dichlorophenolindophenol; Pseudomonas sp. [Hersh 1972]
- N-methyl-DL-glutamate + 2,6-dichlorophenolindophenol + H2O -> DL-glutamate + formaldehyde + reduced 2,6-dichlorophenolindophenol; bacterium AT2 [Boulton 1980]
- N-methyl-glycine + 2,6-dichlorophenolindophenol + H2O -> glycine + formaldehyde + reduced 2,6-dichlorophenolindophenol; Pseudomonas sp. [Hersh 1972]
- N-methyl-L-glutamate + oxidized 2,6-dichlorophenolindophenol + H2O -> L-glutamate + formaldehyde + reduced 2,6-dichlorophenolindophenol; Methyloversatilis universalis, Methyloversatilis universalis FAM5 [Latypova 2010]
- N-methyl-L-glutamate + oxidized 2,6-dichlorophenolindophenol + H2O -> L-glutamate + formaldehyde + reduced 2,6-dichlorophenolindophenol (the enzyme shows monomethylamine dehydrogenase activity with methylamine hydrochloride as substrate, assay using 2,6-dichlorophenolindophenol (DCPIP) as an artificial electron acceptor with or without KCN); Methylocella silvestris, Methylocella silvestris BL2 [Chen 2010]
- N-methylglutamate + cytochrome c + H2O -> L-glutamate + formaldehyde + reduced cytochrome c; Pseudomonas sp., Pseudomonas sp. MA / M.A. / ATCC 23819 [Hersh 1972]
- N-methylglutamate + horse heart cytochrome c + H2O => L-glutamate + formaldehyde + reduced horse heart cytochrome c; Aminobacter aminovorans, Aminobacter aminovorans AM1 [Bamforth 1975]
- N-methylglutamate + N,N,N,N-tetramethyl-o-phenylene diamine + H2O -> L-glutamate + formaldehyde + reduced N,N,N,N-tetramethyl-o-phenylene diamine; bacterium AT2 [Boulton 1980]
- N-methylglutamate + O2 => L-glutamate + formaldehyde + H2O; Pseudomonas sp., Pseudomonas sp. MA / M.A. / ATCC 23819 [Hersh 1971]
- N-methylglutamate + oxidized 2,6-dichlorophenolindophenol + H2O -> L-glutamate + formaldehyde + reduced 2,6-dichlorophenolindophenol; Pseudomonas sp., Pseudomonas sp. MA / M.A. / ATCC 23819, Aminobacter aminovorans, Aminobacter aminovorans AM1, Aminobacter aminovorans N.C.I.B. 9039, bacterium AT2 [Hersh 1972, Bamforth 1975, Bamforth 1977a, Boulton 1980]
- N-methylglutamate + phenazine methosulfate + H2O -> L-glutamate + formaldehyde + reduced phenazine methosulfate; Pseudomonas sp., Pseudomonas sp. MA / M.A. / ATCC 23819, Aminobacter aminovorans, Aminobacter aminovorans AM1, Aminobacter aminovorans N.C.I.B. 9039, bacterium AT2 [Hersh 1972, Bamforth 1975, Bamforth 1977a, Boulton 1980]
- N-methylglutamate + potassium ferricyanide + H2O -> L-glutamate + formaldehyde + reduced potassium ferricyanide; Pseudomonas sp., Pseudomonas sp. MA / M.A. / ATCC 23819 [Hersh 1972]
- N-methylglutamate + radical cation of 2,2'-azinodi-[3-ethylbenzthiazoline 6-sulfonate] + H2O -> L-glutamate + formaldehyde + reduced acceptor; bacterium AT2 [Boulton 1980]
- sarcosine + 2,6-dichlorophenolindophenol + H2O -> aminoacetate + formaldehyde + reduced 2,6-dichlorophenolindophenol; Pseudomonas sp., Aminobacter aminovorans, Pseudomonas sp. MA / M.A. / ATCC 23819, bacterium AT2 [Hersh 1972, Bamforth 1975, Bamforth 1977a, Bamforth 1978, Boulton 1980]

Cofactors:
- cytochrome b; Aminobacter aminovorans [Bamforth 1977a]
- FAD; bacterium AT2 [Boulton 1980]
- NAD+; Pseudomonas methylica, Hyphomicrobium vulgare [Boulton 1980]

Metals and ions:
- Co2+ (1 mM stimulates activity by 33%); Aminobacter aminovorans [Bamforth 1977a]

Inhibitors (-):
- 2-oxoglutarate; Aminobacter aminovorans [Bamforth 1977a]
- alpha-ketoglutarate; Pseudomonas sp. [Hersh 1972]
- Cu2+ (total inhibition at 1 mM); Aminobacter aminovorans [Bamforth 1977a]
- deoxycholate; Aminobacter aminovorans [Bamforth 1975]
- formaldehyde; Aminobacter aminovorans [Bamforth 1977a, Bamforth 1978]
- formaldehyde (product inhibition); Pseudomonas sp. [Hersh 1972]
- glutamate (product inhibition); Pseudomonas sp. [Hersh 1972]
- iodoacetamide; Aminobacter aminovorans [Bamforth 1977a]
- Lubrol Px; Aminobacter aminovorans [Bamforth 1975]
- p-chloromercuribenzoate; Aminobacter aminovorans [Bamforth 1977a]
- p-chloromercuriphenylsulfonate; Pseudomonas sp. [Hersh 1972]
- Triton X-100; Aminobacter aminovorans [Bamforth 1975, Bamforth 1977a]

KM:
- 0.011 mM for phenazine methosulfate; Pseudomonas sp. [Hersh 1972]
- 0.018 mM for phenazine methosulfate; Aminobacter aminovorans [Bamforth 1975]
- 0.019 mM for 2,6-dichlorophenolindophenol; Aminobacter aminovorans [Bamforth 1975]
- 0.025 mM for N-Methyl-L-glutamate; Aminobacter aminovorans [Bamforth 1975, Bamforth 1977a]
- 0.043 mM for N-Methyl-L-glutamate; Pseudomonas sp. [Hersh 1972]
- 0.054 mM for 2,6-dichlorophenolindophenol; Pseudomonas sp. [Hersh 1972]
- 0.067 mM for N-Methyl-L-glutamate; Pseudomonas sp. [Hersh 1971]
- 0.1 mM for 2-(methylamino)acetic acid; Pseudomonas sp. [Hersh 1972]
- 0.11 mM for horse heart cytochrome c; Aminobacter aminovorans [Bamforth 1975]
- 0.2 mM for 2,6-dichlorophenolindophenol; bacterium AT2 [Boulton 1980]
- 0.2 mM for N-methyl DL-valine; Pseudomonas sp. [Hersh 1972]
- 0.2 mM for N-methyl L-isoleucine; Pseudomonas sp. [Hersh 1972]
- 0.21 mM for 2,6-dichlorophenolindophenol; Aminobacter aminovorans [Bamforth 1977a]
- 0.333 mM for N-Methyl-L-glutamate; bacterium AT2 [Boulton 1980]
- 0.46 mM for N-methyl DL-aspartate; Aminobacter aminovorans [Bamforth 1975, Bamforth 1977a]
- 1.3 mM for N-methyl L-aspartate; Pseudomonas sp. [Hersh 1972]
- 1.4 mM for potassium ferricyanide; Pseudomonas sp. [Hersh 1972]
- 2.5 mM for N-methyl L-phenylalanine; Pseudomonas sp. [Hersh 1972]
- 200 mM for sarcosine; Pseudomonas sp. [Hersh 1972]
- 25 mM for N-methyl L-alanine; Aminobacter aminovorans [Bamforth 1977a]
- 33 mM for N-methyl D-alanine; Aminobacter aminovorans [Bamforth 1977a]
- 36 mM for N-methyl L-serine; Pseudomonas sp. [Hersh 1972]
- 6 mM for N-methyl L-alanine; Pseudomonas sp. [Hersh 1972]
- 87 mM for N-methyl DL-alanine; Aminobacter aminovorans [Bamforth 1975, Bamforth 1977a]
- 90.9 mM for sarcosine; Aminobacter aminovorans [Bamforth 1975, Bamforth 1977a]

kcat:
- 0.7 s-1 for N-Methyl-L-glutamate; Aminobacter aminovorans [Bamforth 1977b]

Specific activity:
- 0.00033 µmol/min/mg (crude extract, grown on trimethylamine N-oxide); Aminobacter aminovorans [Bamforth 1977a]
- 0.0018 µmol/min/mg (crude extract, grown on trimethylamine); Aminobacter aminovorans [Bamforth 1977a]
- 0.002 µmol/min/mg; Aminobacter aminovorans [Bamforth 1975]
- 0.0025 µmol/min/mg (crude extract, grown on methylamine); Aminobacter aminovorans [Bamforth 1977a]
- 0.00364 µmol/min/mg (crude extract, grown on dimethylamine); Aminobacter aminovorans [Bamforth 1977a]
- 0.009 µmol/min/mg (specific activity after growth on trimethylamine); bacterium AT2 [Boulton 1980]
- 0.0161 µmol/min/mg; Hyphomicrobium vulgare [Boulton 1980]
- 0.02 µmol/min/mg; Aminobacter aminovorans [Boulton 1980]
- 0.027 µmol/min/mg (specific activity after growth on methylamine); bacterium AT2 [Boulton 1980]
- 0.0437 µmol/min/mg (purified enzyme); bacterium AT2 [Boulton 1980]
- 0.0554 µmol/min/mg; Aminobacter aminovorans [Bamforth 1977a]
- 0.113 µmol/min/mg; bacterium AT2 [Boulton 1980]
- 0.29 µmol/min/mg; Aminobacter aminovorans [Bamforth 1977b]
- 0.3 µmol/min/mg (soluble fraction); Pseudomonas sp. [Hersh 1971]
- 2.6 µmol/min/mg (particulate fraction); Pseudomonas sp. [Hersh 1971]

Function:
- the enzyme is encoded in a gene cluster essential for operation of the N-methylglutamate pathway in the methylotrophic beta-proteobacterium Methyloversatilis universalis FAM5. The enzyme contains an aminomethyltransferase folate-binding domain near the C-terminus of its large subunit; Methyloversatilis universalis [Latypova 2010]
- metabolism (SoxBDAG, encoding sarcosine dehydrogenase,may be involved in oxidation of N-methyl-L-glutamate, overview); Methyloversatilis universalis [Latypova 2010]
- metabolism (the bacterium utilizes a methylated amino acid pathway gamma-glutamylmethylamide and N-methylglutamate for monomethylamine metabolism. The two key enzymes in this pathway are gamma-glutamylmethylamide synthetase and N-methylglutamate dehydrogenase. The gamma-glutamylmethylamide synthetase is essential for the pathway); Methylocella silvestris [Chen 2010]

Expression:
- up-regulated (the enzyme is induced by growth of the cells on monomethylamine, induction of an eight-gene cluster (Msil2632 to Msil2639) by monomethylamine and cotranscription as an operon); Methylocella silvestris [Chen 2010]

Localisation:
- cytosol; bacterium AT2 [Boulton 1980]
- membrane; Pseudomonas sp., Aminobacter aminovorans, bacterium AT2 [Hersh 1971, Hersh 1972, Bamforth 1975, Bamforth 1977a, Bamforth 1977b, Boulton 1980]

Source tissue:
- culture condition:monomethylamine-grown cell; Methylocella silvestris [Chen 2010]

Subunits:
- subunits A, B, and large subunit c; Methyloversatilis universalis [Latypova 2010]
- tetramer; Aminobacter aminovorans [Boulton 1980]
- tetramer (4 * 108000); bacterium AT2 [Boulton 1980]
- tetramer (4 * 130000, SDS-PAGE); Aminobacter aminovorans [Bamforth 1977b]

Molecular weight:
- 108000 Da (4 * 108000); bacterium AT2 [Boulton 1980]
- 130000 Da (SDS-PAGE); Aminobacter aminovorans [Bamforth 1977b]
- 407000 Da (gel filtration); bacterium AT2 [Boulton 1980]
- 550000 Da (gel filtration); Aminobacter aminovorans [Bamforth 1977b]

pH optimum:
- 6.5; Aminobacter aminovorans [Bamforth 1975]
- 7; bacterium AT2 [Boulton 1980]
- 7-8.5; Pseudomonas sp. [Bamforth 1975]
- 7.6 (assay at); Methylocella silvestris [Chen 2010]

pH range:
- 5.5-9; Aminobacter aminovorans [Bamforth 1977a]

Temperature optimum:
- 22 °C (assay at); Methylocella silvestris [Chen 2010]

pH stability:
- 7 (acid labile, stable at neutrality and pH values above 7.0); Aminobacter aminovorans [Bamforth 1977a]

Thermal stability:
- 30-40 °C (heat-labile with half-lives of 35 min at 30°C and 5 min at 40°C); Aminobacter aminovorans [Bamforth 1977a]
- 40-50 °C (half-life of the purified enzyme 35 min at 40°C, 10.5 min at 45°C and 1 min at 50°C); bacterium AT2 [Boulton 1980]

Storage:
- -15°C, several months; Pseudomonas sp. [Hersh 1972]
- -15°C, stable to repeated freezing and thawing and storage at a protein concentration of 3 mg/ml; Aminobacter aminovorans [Bamforth 1975, Bamforth 1977a]
- -196°C, survives cooling with subsequent thawing; Aminobacter aminovorans [Bamforth 1977a]

Cloning:
- genes mgdA, mgdB, and mgdC, encoding subunits A, B, and large subunit c, the enzyme is encoded in a gene cluster essential for operation of the N-methylglutamate pathway, genetic structure; Methyloversatilis universalis [Latypova 2010]

Purification:
- partial; Aminobacter aminovorans, Pseudomonas sp. [Bamforth 1975, Bamforth 1977a, Boulton 1980]

Names used:
- N-methyl-L-glutamate:oxidoreductase; Methyloversatilis universalis [Latypova 2010]
- N-methylglutamate dehydrogenase; Methyloversatilis universalis [Latypova 2010]
- NMG dehydrogenase; Methylocella silvestris [Chen 2010]
- NMGDH; Methyloversatilis universalis, Methylocella silvestris [Latypova 2010, Chen 2010]

References:
[Hersh 1971] Hersh, L.B.; Peterson, J.A.; Thompson, A.A. An N-methyl glutamate dehydrogenase from Pseudomonas M.A (1971), Arch. Biochem. Biophys., 145, 115-120.
[Hersh 1972] Hersh, L.B.; Stark, M.J.; Worthen, S.; Fiero, M.K. N-methylglutamate dehydrogenase: kinetic studies on the solubilized enzyme (1972), Arch. Biochem. Biophys., 150, 219-226.
[Bamforth 1975] Bamforth, C.W.; Large, P.J. Solubilization and partial purification of N-methylglutamate dehydrogenase from Pseudomonas aminovorans (1975), Biochem. Soc. Trans., 3, 1066-1069.
[Bamforth 1977a] Bamforth, C.W.; Large, P.J. Solubilization, partial purification and properties of N-methylglutamate dehydrogenase from Pseudomonas aminovorans (1977), Biochem. J., 161, 357-370.
[Bamforth 1977b] Bamforth, C.W.; Large, P.J. The molecular size of N-methylglutamate dehydrogenase of Pseudomonas aminovorans (1977), Biochem. J., 167, 509-512.
[Bamforth 1978] Bamforth, C.W.; Large, P.J. The kinetic mechanism of N-methylglutamate dehydrogenase from Pseudomonas aminovorans (1978), Biochem. Soc. Trans., 6, 193-195.
[Boulton 1980] Boulton, C.A.; Haywood, G.W.; Large, P.J. N-Methylglutamate dehydrogenase, a flavohaemoprotein purified from a new pink trimethylamine utilizing bacterium (1980), J. Gen. Microbiol., 117, 293-304.
[Janvier 1985] Janvier, M.; Frehel, C.; Grimont, F.; Gasser, F. Methylophaga marina gen nov., sp. nov. and Methylophaga thalassica sp. nov., marine methylotrophs (1985), Int. J. Syst. Bacteriol., 35, 131-139.
[Biville 1988] Biville, F.; Mazodier, P.; Gasser, F.; van Kleef, M.A.G.; Duine, J.A. Physiological properties of a pyrroloquinoline quinone mutant of Methylobacterium organophilum (1988), FEMS Microbiol. Lett., 52, 53-58.
[Latypova 2010] Latypova, E.; Yang, S.; Wang, Y.S.; Wang, T.; Chavkin, T.A.; Hackett, M.; Schaefer, H.; Kalyuzhnaya, M.G. Genetics of the glutamate-mediated methylamine utilization pathway in the facultative methylotrophic beta-proteobacterium Methyloversatilis universalis FAM5 (2010), Mol. Microbiol., 75, 426-439.
[Chen 2010] Chen, Y.; Scanlan, J.; Song, L.; Crombie, A.; Rahman, M.T.; Schaefer, H.; Murrell, J.C. gamma-Glutamylmethylamide is an essential intermediate in the metabolism of methylamine by Methylocella silvestris (2010), Appl. Environ. Microbiol., 76, 4530-4537.